Best1 (MGI:MGI:1346332)
Organism: Mus musculus
Type: Gene Ontology causal activity model

Annotated activities:
- Best1 has chloride channel activity [sequence orthology: GO_REF:0000008]
- Best1 acts causally upstream of or within detection of light stimulus involved in visual perception [mutant phenotype: PMID 16636205]
- Best1 acts causally upstream of or within regulation of calcium ion transport [mutant phenotype: PMID 16636205]
- Best1 acts causally upstream of or within chloride transport [sequence orthology: GO_REF:0000008]